Ortholog: threonine transporter
KEGG ortholog K03838
Symbol: tdcC

Functional classification
KEGG Orthology (KO) > Brite Hierarchies > Protein families: signaling and cellular processes > Transporters
Transporters > Other transporters > Electrochemical potential-driven transporters

Genes in model organisms
Escherichia coli K-12 MG1655: tdcC

Cross-references
COG: COG0814
TC: 2.A.42.2.2

References
Ogawa W et al. Isolation and characterization of an Escherichia coli mutant lacking the major serine transporter, and cloning of a serine transporter gene. J Biochem 122:1241-5 (1997) PMID:9498571
